Mediating EGFR-TKI Resistance by VEGF/VEGFR Autocrine Pathway in Non-Small Cell Lung Cancer
Mediating EGFR-TKI Resistance by VEGF/VEGFR Autocrine Pathway in Non-Small Cell Lung Cancer. Chike Osude, et al. Cells. 2022 May;11(10):1694. PMC9139342, F9

Mechanisms of resistance to molecularly targeted therapy in NSCLC. In TKI-resistant NSCLC cells activated EGFR leads to activation of the MAPK, FAK-Paxillin, and PI3K-AKT-mTOR downstream pathways, resulting in increased proliferation, survival, migration, and angiogenesis. EGFR TKIs inhibit this activation; however, due to mutations (primary L858R and secondary T790M mutations), tumor cells acquire resistance against these TKIs, activating these pathways further. Hypoxia also induces upregulation of VEGF. Upregulation of VEGF, VEGFR-2, and NP-1/2 may also lead to activation of the downstream pathways mentioned above, causing TKI resistance in NSCLC.

Text mining of the figure suggests these Homo sapiens genes: EGF, EGFR, HIF1A, RHOA, RAC1, KRAS, TSC2, TSC1, RHEB, MTOR
